MNXR178515: RXN0-6561.c

Reaction: MONOMER0-4210 = PHOSPHO-BARA-ASP
Not balanced or not checked.
Compounds:
- MONOMER0-4210 (MNXM570890; seedM:cpd29394)
- PHOSPHO-BARA-ASP (MNXM680514; seedM:cpd29491)

The same reaction in each source database:
- ModelSEED rxn28780 (RXN0-6561.c): MONOMER0-4210 = PHOSPHO-BARA-ASP
